benzoate biosynthesis II (CoA-independent, non-β-oxidative)

Organism: Arabidopsis thaliana
Source: AraCyc 15.0

Identifier: PWY-6444
Synonyms: benzoate biosynthesis (non-oxidative); benzoic acid biosynthesis
Pathway class: Benzoate Biosynthesis
Linked pathways: L-phenylalanine -> L-phenylalanine biosynthesis II
Evidence: experimental
References: PMID 11882941, 19297586

Summary:
General Background

Benzoic acid, derived from phenylalanine, is a precuror to several important benzenoid compounds, including floral scent constituents, such as phenylethylbenzoate, benzylbenzoate methylbenzoate [PMID 15286288, 12884048, 12226525, 12361714]; the defense signaling compounds salicylic acid (SA) and its derivatives [PMID 19400653, 19820324], and a number of pharmacologically active compounds, such as taxol [PMID 11095755] (rev in [PMID 16600669]). An important step in the creation of benzoic acid is the cleavage of two carbon atoms from the 3-carbon side-chain present on trans-cinnamic acid. At least three different chain-shortening routes have been proposed in plants [PMID 15286288] and there is evidence that a subset of the different pathways may operate in individual species, and may differentially contribute to benzoic acid biosynthesis within each species. For example, Petunia x hybrida has at least two pathways present (this pathway and benzoate biosynthesis I (CoA-dependent, β-oxidative)(see PlantCyc)), whereas cucumber (Cucumis sativus) and Nicotiana attenuata seem to lack this variant [PMID 11219576] and Hypericum androsaemum relies on a third pathway (benzoate biosynthesis III (CoA-dependent, non-β-oxidative) (see PlantCyc)) that incorporates elements of the other two variants. 

A greater understanding of the metabolic pathways involved in benzoic acid biosynthesis may contribute to genetic engineering efforts aimed at altering floral scents, modifying SA-based defense responses, and increasing the production of pharmaceutically important compounds [PMID 17234289, 17511599].

Although benzoate biosynthesis has been primarily studied in plants, there is evidence that Streptomyces maritimus bacteria make benzoyl-CoA using the early steps in the benzoate biosynthesis I (CoA-dependent, β-oxidative) pathway [PMID 12502351].

About This Pathway

In this pathway, the chain shortening is accomplished through the removal of an acetate in the third reaction giving rise to benzaldehyde. Although this compound does not function as an intermediate in the benzoate biosynthesis I (CoA-dependent, β-oxidative) pathway, the characterization of benzaldehyde dehydrogenases in snapdragon and Arabidopsis indicate that benzoic acid can be generated from this precursor in a subset of plant species [PMID 19292760, 19297586].

PAL, the enzyme catalyzing the first step in this reaction is subject to regulation in many plant species and thus controls the flux through many secondary metabolic biosynthetic pathways. More specific regulation may be achieved in this pathway through fine-tuned expression of downstream enzymes. For example, transcript levels of the snapdragon benzaldehyde dehydrogenase are highest in the parts of the flower that produce scent (the upper and lower petal lobes) and they also show developmental and diurnal changes that are correlated with the production of methylbenzoate and benzoic acid respectively [PMID 19292760]. On the other hand benzaldehyde dehydrogenase / benzaldehyde oxidase transcripts seem to be expressed predominantly in developing seeds in Arabdopsis [PMID 19297586].

Despite years of study, little is known about the subcellular localization of various components of the benzoic acid biosynthesis pathways. The finding that the snapdragon benzaldehyde dehydrogenase localizes to the mitochondria [PMID 19292760] while the Arabidopsis benzaldehyde dehydrogenase / benzaldehyde oxidase lacks any discernable targeting signal and thus likely resides in the cytosol [PMID 19297586] may further complicate efforts to study the compartmentalization of this pathway.

Steps:
1. L-phenylalanine => trans-cinnamate + ammonium (EC 4.3.1.25, 4.3.1.24; PHENYLALANINE-AMMONIA-LYASE-RXN)
   enzyme: phenylalanine ammonia-lyase, encoded by PAL4 (AT3G10340.1); evidence: computational
   enzyme: phenylalanine ammonia-lyase, encoded by PAL3 (AT5G04230.2); evidence: computational, PMID 7888622
   enzyme: phenylalanine ammonia lyase, encoded by PAL1 (AT2G37040.1); cofactors: 3,5-dihydro-5-methylidene-4H-imidazol-4-one; evidence: experimental
   enzyme: phenylalanine ammonia-lyase, encoded by PAL2 (AT3G53260.1); evidence: author statement, computational, PMID 7888622
   enzyme: phenylalanine ammonia lyase, encoded by PAL2 (AT3G53260.1); evidence: computational
2. trans-cinnamate + H2O => 3-hydroxy-3-phenylpropanoate (RXN-11269)
   no enzyme is linked to this step in the database
3. 3-hydroxy-3-phenylpropanoate => benzaldehyde + acetate (RXN-11270)
   no enzyme is linked to this step in the database
4. benzaldehyde + H2O + NAD+ => benzoate + NADH + 2 H+ (EC 1.2.1.28; BENZALDEHYDE-DEHYDROGENASE-NAD+-RXN)
   enzyme: benzaldehyde dehydrogenase, encoded by AT1G04580.1; evidence: computational
   enzyme: benzaldehyde dehydrogenase (NAD+), encoded by AT1G02590.1; evidence: computational
   enzyme: benzaldehyde dehydrogenase, encoded by AAO4 (AT5G04580.1); inhibited by Cu2+; Km benzaldehyde 23.8 µM; evidence: experimental, PMID 19297586

Genes (15): PAL4, PAL3, PAL1, PAL2, AO4, AT1G02590, DME, ALDH2B7, ALDH2C4, ALDH2B4, ALDH3F1, ALDH22A1, ALDH3I1, ALDH7B4, ALDH3H1
